Organism: Pseudoalteromonas tunicata D2
Source: RegPrecise 3
Regulator type: Transcription factor
Regulation mode: repressor
Size: 4 genes in 3 operons
Method: comparative genomics reconstruction; positions are relative to the first gene's start codon

Regulated operons:
- omp(Scr)-scrK. Site: TAACTTAATCGATTAAGAAG at -68 (score 6.5). Genes: omp(Scr) (PTD2_22197): Predicted sucrose-specific TonB-dependent receptor; scrK (PTD2_22202): Fructokinase (EC 2.7.1.4).
- scrP. Site: TATCTTAATCGATTAAGATT at -35 (score 7). Genes: scrP (PTD2_22187): Sucrose phosphorylase (EC 2.4.1.7).
- scrT. Site: AATCTTAATCGATTAAGATA at -206 (score 7). Genes: scrT (PTD2_22192): Predicted sucrose permease, MFS family, FucP subfamily.

Regulon: ScrR regulon
Biological process: Sucrose utilization
Effector: Sucrose
Regulator family: LacI
Regulator locus tag: PTD2_22182
Regulog: ScrR - Alteromonadales
